zinc chloride
Polypheretima elongata, Comparative Toxicogenomics Database, MeSH C016837

Zinc chloride binds to protein:
- MT2 (PMID 18834958)
